CYP4F11 (Homo sapiens): relations recorded in Comparative Toxicogenomics Database
Pathway Commons computed the links between genes from records about chemicals. Many just mean that two genes share a chemical or a treatment in the cited papers.

CYP4F11 has its expression controlled by ESR2 [PMID 20404318]; IL1B; TNF.
CYP4F11 is affected by 17beta-estradiol [PMID 20404318]; 9-cis-retinoic acid [PMID 19812349]; Arsenic Trioxide [PMID 20458559]; Copper [PMID 20971185]; aflatoxin B1 [PMID 21641981, 27153756]; all-trans-retinoic acid [PMID 19812349]; anthra[1,9-cd]pyrazol-6(2H)-one [PMID 19812349]; arotinoid acid [PMID 19812349]; avobenzone [PMID 31016361]; azathioprine [PMID 22623647]; benzo[a]pyrene [PMID 20106945, 21632981, 27901495]; bisphenol A [PMID 30903817]; butanal [PMID 26079696]; cadmium atom [PMID 21120746]; calcitriol [PMID 26485663]; cisplatin [PMID 27392435]; cyclosporin A [PMID 20106945, 21632981, 25562108, 27989131]; diazinon [PMID 22964155]; ethanol [PMID 28062356]; methylarsonous acid [PMID 22108045, 23876855]; methylisothiazolinone [PMID 31629900]; obeticholic acid [PMID 27939613]; propanal [PMID 26079696]; quercetin [PMID 21632981]; senecionine [PMID 26100227].
CYP4F11 is affected by silicon dioxide [PMID 25351596, 25895662]; sodium arsenite [PMID 23876855, 29319823]; sulforaphane [PMID 31838189]; temozolomide [PMID 31758290]; valproic acid [PMID 29154799].